# Lovastatin nonaketide synthase, polyketide synthase component (gene LOVB, UniProt Q9Y8A5, HMDBP13616); also called LNKS, Lovastatin biosynthesis cluster protein B

Organism: Aspergillus terreus
EC: 2.3.1.161
Specific function: Lovastatin nonaketide synthase; part of the gene cluster that mediates the biosynthesis of lovastatin (also known as mevinolin, mevacor or monacolin K), a hypolipidemic inhibitor of (3S)-hydroxymethylglutaryl-coenzyme A (HMG-CoA) reductase (HMGR) (PubMed:10334994, PubMed:12929390, PubMed:21495633, PubMed:23023987). The first step in the biosynthesis of lovastatin is the production of dihydromonacolin L acid by the lovastatin nonaketide synthase lovB and the trans-acting enoyl reductase lovC via condensation of one acetyl-CoA unit and 8 malonyl-CoA units (PubMed:10334994, PubMed:10381407, PubMed:19900898, PubMed:23023987, PubMed:22733743). Dihydromonacolin L acid is released from lovB by the thioesterase lovG (PubMed:23653178). Next, dihydromonacolin L acid is oxidized by the dihydromonacolin L monooxygenase lovA twice to form monacolin J acid (PubMed:12929390, PubMed:21495633). The 2-methylbutyrate moiety of lovastatin is synthesized by the lovastatin diketide synthase lovF via condensation of one acetyl-CoA unit and one malonyl-CoA unit (PubMed:19530726, PubMed:21069965). Finally, the covalent attachment of this moiety to monacolin J acid is catalyzed by the transesterase lovD to yield lovastatin (PubMed:10334994, PubMed:17113998, PubMed:18988191, PubMed:19875080, PubMed:24727900). LovD has broad substrate specificity and can also convert monacolin J to simvastatin using alpha-dimethylbutanoyl-S-methyl-3-mercaptopropionate (DMB-S-MMP) as the thioester acyl donor, and can also catalyze the reverse reaction and function as hydrolase in vitro (PubMed:19875080). LovD has much higher activity with LovF-bound 2-methylbutanoate than with free diketide substrates (PubMed:21069965).
Domains: Acyl_transf_1 (PF00698), ketoacyl-synt (PF00109), Ketoacyl-synt_C (PF02801), KR (PF08659), Methyltransf_12 (PF08242), PP-binding (PF00550), PS-DH (PF14765), KAsynt_C_assoc (PF16197), Condensation (PF00668)

## Pathways
lovastatin biosynthesis

## Associated metabolites
HMG-CoA

## Gene Ontology
Biological process: S-adenosylmethionine metabolic process; NADPH oxidation; methylation; polyketide biosynthetic process; fatty acid biosynthetic process; malonyl-CoA metabolic process
Molecular function: lovastatin nonaketide synthase activity; phosphopantetheine binding; transferase activity, transferring acyl groups other than amino-acyl groups; S-adenosylmethionine-dependent methyltransferase activity; 3-oxoacyl-[acyl-carrier-protein] synthase activity; oxidoreductase activity; ATP binding

## References
PMID 10334994, PMID 6933445, PMID 10381407, PMID 12929390, PMID 17113998, PMID 18988191, PMID 19875080, PMID 19530726, PMID 19900898, PMID 21069965, PMID 21495633, PMID 23653178, PMID 29236027, PMID 29932104, PMID 22733743, PMID 24727900, PMID 23023987